Events in order:
1. Key event: Mitochondrial dysfunction EMPTY [cellular level]
2. Key event: Dysfunctional Autophagy [cellular level]
3. Key event: Increase, Oxidative Stress [molecular level]
4. Key event: Accumulation, Cytosolic toxic Tau oligomers [cellular level]
5. Key event: Hyperphosphorylation of Tau [cellular level]
6. Key event: Impaired axonial transport [cellular level]
7. Key event: Neuroinflammation [tissue level]
8. Key event: Synaptic dysfunction [organ level]
9. Key event: Decrease of neuronal network function [organ level]
10. Adverse outcome: Memory Loss [individual level]

Causal links:
- Mitochondrial dysfunction EMPTY -> Increase, Oxidative Stress (adjacent, evidence moderate)
- Dysfunctional Autophagy -> Accumulation, Cytosolic toxic Tau oligomers (adjacent, evidence moderate)
- Increase, Oxidative Stress -> Hyperphosphorylation of Tau (adjacent, evidence high)
- Accumulation, Cytosolic toxic Tau oligomers -> Impaired axonial transport (adjacent, evidence moderate)
- Accumulation, Cytosolic toxic Tau oligomers -> Neuroinflammation (adjacent, evidence high)
- Impaired axonial transport -> Synaptic dysfunction (adjacent, evidence moderate)
- Neuroinflammation -> Decrease of neuronal network function (adjacent, evidence high)
- Synaptic dysfunction -> Decrease of neuronal network function (adjacent, evidence high)
- Decrease of neuronal network function -> Memory Loss (adjacent, evidence moderate)

Taxa (evidence): human (high), mouse (high)
Sex: Mixed (high)

Name: A cholesterol/glucose dysmetabolism initiated Tau-driven AOP toward memory loss (AO) in sporadic Alzheimer's Disease with plausible MIE's plug-ins for environmental neurotoxicants
Adverse outcome pathway 429, AOP-Wiki. Short name: tau-AOP

Abstract:
The worldwide prevalence of sporadic (late-onset) Alzheimer’s disease (sAD) is dramatically increasing. Aging and genetics are important risk factors, but systemic and environmental factors contribute to this risk in a still poorly understood way. Within the frame of BioMed21, the Adverse Outcome Pathway (AOP) concept for toxicology was recommended as a tool for enhancing human disease research and accelerating translation of data into human applications. Its potential to capture biological knowledge and to increase mechanistic understanding about human diseases has been substantiated since. In pursuit of the tau-cascade hypothesis, a tau-driven AOP blueprint toward the adverse outcome of memory loss is proposed. Sequences of key events and plausible key event relationships, triggered by the bidirectional relationship between brain cholesterol and glucose dysmetabolism, and contributing to memory loss are captured. To portray how environmental factors may contribute to sAD progression, information on chemicals and drugs, that experimentally or epidemiologically associate with the risk of AD and mechanistically link to sAD progression, are mapped on this AOP. The evidence suggests that chemicals may accelerate disease progression by plugging into sAD relevant processes. The proposed AOP is a simpliﬁed framework of key events and plausible key event relationships representing one speciﬁc aspect of sAD pathology, and an attempt to portray chemical interference. Other sAD-related AOPs (e.g., A-beta-driven AOP) and a better understanding of the impact of aging and genetic polymorphism are needed to further expand our mechanistic understanding of early AD pathology and the potential impact of environmental and systemic risk factors.

Domain of applicability:
Homo sapiens

Weight of evidence:
KER4: Mitochondrial dysfunction (KE1) - Oxidative stress (KE2)
The biological plausibility: Pathological ROS levels result in oxidation and loss of function of proteins, lipids, and nucleic acids. The resulting oxidative stress directly, or via mitochondrial dysfunction, results in less mitochondrial biomass, intracellular ATP and respiratory complexes, elevated concentration of intracellular Ca2+ and activated Ca2+-dependent calpains, cellular dysfunction and eventually cell death [70, 136-138].
The empirical support: Oxidative imbalance is predominant in AD pathogenesis [139, 140]. Accumulated 8-oxoguanine (8-oxoG), oxidized guanine, a marker for nuclear and mitochondrial DNA damage, has been found in postmortem AD hippocampus [141, 142]. Enhanced lipid peroxidation, oxidized protein and nucleic acids, and a significant decrease in antioxidant enzyme activity are reported in AD [131, 136, 143]. Proteomic analysis shows a 2-fold increase in mitochondrial protein nitration and oxidation in subjects with MCI when compared to healthy subjects, but not in AD subjects, suggesting that mitochondrial dysfunction occurs during early development of disease [144]. Several studies report that neuronal stress increases cytosolic Ca2+-activated calpain expression leading to neuropathological diseases, such as AD [145-147].
Overall assessment: Data suggest that GSH depletion and mitochondrial dysfunction are plausible causes for excessive ROS levels, but lack quantitative data about threshold, magnitude, and duration. KER4 describes the link between the upstream event ‘mitochondrial dysfunction’ and the downstream event ‘oxidative stress’. Both events are considered adjacent, despite the evidence for this relation is classified as moderate due to some inconsistencies.
KER5: Oxidative Stress (KE2) - p-tau (KE3)
The biological plausibility: The evidence suggest that ROS induced oxidative stress promotes pathological tau modifications and disruption of the mechanisms involved in proper mitochondrialfunctionality [139, 150-152]. Hyperphosphorylation of tau disrupts its affinity for microtubules, increases its resistance to degradation, and induces conformational changes promoting aggregation [49]. Hence, a proper regulation between tau protein phosphorylation and dephosphorylation of the many phosphorylation sites of tau is detrimental for a healthy neuronal cell physiology [153-155]. Under excessive oxidative stress Ca2+-dependent calpains activate cyclin-dependent kinase 5 (Cdk5) and GSK3β, both involved in tau hyperphosphorylation and shown to be important for proper neural development, synaptic signaling, learning and memory [155, 156]. Cdk5 and GSK3β interact with the truncated regulatory unit of p35 (p25), also a product of calpain activation [157]. Cdk5/p25 and GSK3β/p25 mediated tau phosphorylation decreases the affinity of tau for microtubules, disrupts the cytoskeleton and causes apoptosis [158, 159]. The GSK3β/p25 complex inhibits PP2A phosphorylation through increased inhibitory Tyr307 phosphorylation and decreases expression of PP2A [160]. The data suggest a GSK3β-Cdk5-PP2A synergy in tauopathy, which is characterized by decreased affinity of tau for microtubules, abnormal hyperphosphorylation, aggregation and eventually synaptic dysfunction [161-164].
The empirical support: Mitochondrial dysfunction (KE1) and/or oxidative stress (KE2) activate the calpain signaling pathway, a process that precedes p-tau formation during the early stages of AD development [165]. Available evidence suggests that oxidative stress through tau hyperphosphorylation contributes to tau pathology and AD [166]. Calpain mediated activation of the tau kinases Cdk5 and GSK3β correlates with the degree of pathology (Braak stage II-III) and precedes tau phosphorylation and synaptic loss [165]. Proteomic analysis suggests that loss of function of neuronal peptidyl prolyl cis-trans isomerase 1 (Pin1) by oxidative damage, and its downregulation in AD hippocampus, are linked to tau phosphorylation and AD neurofibrillary pathology [167]. The observation that human truncated tau protein expression leads to accumulation of ROS and cortical neuron death in rats, suggests that tau modification may also precede oxidative stress [168].
Overall assessment: Data support that excessive ROS levels are a plausible cause for tau pathology, and that both events are adjacent. Even though it technologically is possible to measure ROS levels in vitro, it was not possible to find threshold and magnitude values, nor duration of exposure, that are required to result in a persistent adverse impact on p-tau levels.
KER7: Dysfunctional autophagy (KE4) - cytosolic toxic tau (KE5)
The biological plausibility: Progressive dysfunction of neuronal autophagic capacity contributes to the formation of an initiating substrate complex needed for the initial seeding (or nucleation) of tau (and Aβ) aggregation. As a result, cytosolic tau oligomers are formed, followed by UPS-mediated autocatalytic propagation of tau aggregation [33]. At synaptic sites, accumulated tau oligomers are correlated with accumulated ubiquitinated proteins, proteasomes and related chaperones [200].
The empirical support: Cytosolic toxic tau oligomers are observed at very early stages of the AD [173], with human AD brain containing more tau oligomers than control samples [201]. Inhibition of autophagy in a neuroblastoma cell model of tauopathy results in elevated levels of soluble and insoluble forms of tau [199]. Observations of internalized tau aggregates colocalizing with lysosomal markers suggest a plausible role of autophagy in tau degradation or lack thereof when dysfunctional. Supporting evidence is provided by a study showing that intracellular tau seed-induced aggregate formation is inhibited by activation of autophagy with rapamycin [202].
Overall assessment: It is plausible that a decreasing capacity to exhibit effective autophagy (KE4), in an environment of elevated p-tau (KE3), plays an important role in the accumulation of cytosolic pathologic tau variants (KE5). While the data indicate that defective autophagy, elevated p-tau and cytosolic tau levels are adjacent, there were no quantitative data found concerning threshold, magnitude or duration required to observe an adverse effect driving the development of memory loss.
KER8: Cytosolic toxic tau (KE5) - dysfunctional axonal transport (KE6), KER9: dysfunctional axonal transport (KE6) - dysfunctional synapses (KE7), KER10: dysfunctional synapses (KE7) - neuronal dysfunction (KE9)
The biological plausibility: Tau protein drives cognitive impairment by the α-amino-3-hydroxy-5-methyl-4-isoxazolepropionic acid (AMPA) and N-methyl-D-aspartate (NMDA) receptor pathways [203]. In the neuronal dendrites, p-tau targets Fyn kinase, a substrate for the NMDA receptor at postsynaptic compartments [204, 205]. This results in delocalization of tau from axon to synapses and somatodendritic compartments, which causes NFT formation and eventually synaptic dysfunction [153, 171]. Soluble tau oligomers exert more acute toxicity than the insoluble ones [206]. Especially dimers are effectively self-associating into large oligomeric tau nuclei of aggregation. These pathological tau aggregates are cytosolic, but also appear in the extracellular space, and correlate with synaptic dysfunction, neuronal toxicity, and degeneration [206, 207]. In human induced pluripotent stem cells (iPSC)-derived neurons, induction of tau oligomers, but not monomers, drives pathological p-tau aggregation and causes neurite retraction, synaptic loss, neurotransmitters imbalance and neuronal cell death [202]. In mice, subcortical injection of oligomers reduces the expression of synaptic vesicle-associated proteins leading to synaptic dysfunction. Pathogenic tau oligomers also negatively affect mitochondria, suggesting an amplifying circle of toxic Ca2+-mediated events linking KE3 and KE5, and leading to mitochondrial dysfunction and synaptic loss [208, 209]. Tau-induced mitochondrial dysfunction (KE1) is characterized by a decrease in mitochondrial complex I levels, activation of caspase-9 and the apoptotic mitochondrial pathway [208]. Toxic Tau35 may be implicated in intraneuronal insulin accumulation and impaired insulin signaling through interactions with phosphatase and tensin homolog protein (PTEN), which inhibits dephosphorylation of PIP3 to PIP2 [210, 211].
The empirical support: Synaptic loss is associated with early cognitive decline in the neocortex and limbic system, with reductions in synaptic density at preclinical and terminal stage in AD pathology of 25% and 55%, respectively [212, 213]. The levels of markers for presynaptic terminals, synaptic vesicle and synaptic protein are reduced in early stage of AD [214]. Along the same line, a tau transgenic mouse was found to exhibit a decreased expression of synaptic proteins, such as synaptophysin, synapsin, synaptojanin, and synaptobrevin [203]. An acute exposure to extracellular human tau oligomers caused memory impairment in mice [215] probably through inhibition of IRS1 and PTEN activities and subsequent insulin resistance. Abnormal inhibitory serine phosphorylation of IRS1 by INSR has been linked to brain insulin resistance in tauopathy, including AD pathology [211].
Overall assessment: The evidence supports enhanced cytosolic toxic tau levels (KE5) being adjacent to dysfunctional axonal transport (KE6) which results subsequently in synaptic (KE7) and neural (KE9) dysfunction. Thresholds values, degree, and duration of dysfunction of these KEs required to drive this series KEs towards memory loss are not known.
KER11: Toxic tau oligomers (KE5) - Neuroinflammation (KE8), KER12: Neuroinflammation (KE8) - Neuronal dysfunction (KE9)
The biological plausibility: Small soluble tau oligomers cause inflammatory signalling in the brain by activating microglia. These inflammatory responses are mediated by activated inflammasome and promote proinflammatory interleukin 1β (IL-1β) release, which is controlled by activation of caspase-1[217]. Activation of microglia and astroglia, and subsequent release of proinflammatory cytokines occur in the brain of humans and mice exposed to p-tau [218, 219]. Colocalization of activated microglia and astroglia, and proinflammatory cytokines with tau oligomers has been observed in mouse brain, suggesting that tau oligomers play a role in neuroinflammation and in accelerating neuronal dysfunction and neurodegeneration [220]. Tau oligomer levels correlate with High Mobility Group Box 1 (HMGB1) levels, an important pro-inflammatory marker in the brain [220], with recruitment of brain T-cells being linked to tau pathology and neuroinflammatory processes [221, 222].
The empirical support: Neuroinflammatory response in AD brain is driven by potent inflammatory mediators [223] and free radicals [224]. In a cross-sectional study of elderly adults with normal cognition and impaired cognition, six CSF neuroinflammatory markers (interleukin 15 (IL-15), monocyte chemoattractant protein-1 (MCP-1), vascular endothelial growth factor receptor 1 (VEGFR-1), soluble intercellular adhesion molecule-1 (sICAM1), soluble vascular cell adhesion molecule-1 (sVCAM-1), and vascular endothelial growth factor-D (VEGF-D)) correlated with tau levels in CSF, while none correlated with Aβ levels in CSF [225].
Overall assessment: There is strong evidence that processes resulting in increased cytosolic toxic tau levels (KE5) are adjacent to neuroinflammation (KE8), a condition that is widely accepted to play an important role in memory loss (AO) and neurodegeneration. The levels of cytotoxic tau, nor the duration of exposure, required to obtain a detectable inflammatory response sufficient to drive neuronal dysfunction are not known.
KER13: Neuronal dysfunction (KE9) - Memory loss (AO)
Neuronal dysfunction is one of the most well-characterized hallmarks in AD pathogenesis. Particularly, loss of memory at early stage of the disease is associated with neuronal dysfunction in the upper layer of entorhinal cortex, an early affected brain region in preclinical state of the disease [226]. Synaptic dysfunction results in cognitive impairment and neuronal cell death [202, 227, 228]. Brain insulin signaling impairment decreases AKT signaling, which is crucial for cell survival and function [229] and negatively affects synaptic plasticity and memory [230, 231]. A toxic relationship exists between soluble tau oligomers and neuroinflammation, which cause eventually neuronal damage, activating inflammatory mediators and free radicals [220, 223, 224]. In AD mouse models, chronic neuronal tumor necrosis factor α (TNF-α) expression correlates with neuronal death [232]. Significant loss in neuronal density occurs in the hippocampus and cerebral cortex of AD patients [233-235], and is AD-stage dependent [236].
Overall assessment: Despite the lack of data on quantity and temporality data, the evidence supports neuronal dysfunction (KE9) to be adjacent to memory loss (AO).

Potential applications:
As the proposed AOP captures the defects that can occur before the manifestation of the disease, these depicted sequences of events, which can eventually lead to the targeted AO, may be helpful in defining the early stage(s) of AD development. The application of the AOP conceptual framework may help identify new biomarkers for early diagnosis, new druggable targets and develop novel therapies; however, it should be considered that this area of study is still in its infancy, and no diagnostic tests or therapeutic approaches suitable for AD have been derived from AOPs thus far.